Pathway figure: Microbiota-derived tryptophan metabolites in disease pathogenesis
Paper: Microbial metabolites and their influence on the tumor microenvironment. Huanglin Duan, et al. Front Immunol. 2025;16(NA). PMC12488609, F1

Caption: Mechanisms of microbiota-derived tryptophan metabolites in disease pathogenesis. Microbiota-derived tryptophan metabolites (e.g., IAA, IPA, 3-IAld, indole-3-lactic acid) contribute to disease processes through multiple pathways: IAA ameliorates precancerous intestinal inflammation and modulates the microbiota via IL-35; metabolites derived from Bifidobacterium enhance the synthesis of immune molecules, synergizing with anti-tumor therapies; supplementation with Akkermansia spp. and IPA influences CAR-T cell efficacy; 3-IAld and Bacteroides spp. potentiate immunotherapy and suppress inflammation via the AhR/IL-22 axis and Treg cell induction; while kynurenine, produced during oral dysbiosis, impairs CD8+ T cell function and promotes tumor progression. (IAA, indole-3-acetic acid; IPA, indole-3-propionic acid; 3-IAld, 3-indolealdehyde; ILA, Indole-3-lactic acid)
